Target: FAM218A
Organism: Homo sapiens
Identifier: Q96MZ4
Protein name: Protein FAM218A

Regulation collected from pathway and interaction resources:
AR (Androgen receptor) regulates transcription of FAM218A [HTRIdb; PMID 20610535]

Intercellular roles and location: intracellular